Oxidative stress in pulmonary tissue
Organism: Homo sapiens. WikiPathways WP5482.
Classified as: oxidative stress response pathway

Adverse Outcome Pathway (AOP) for stressor induced increase in ROS production (oxidative stress) in pulmonary tissue.

How the pathway is wired (the order is not curated; it follows the arrows of the diagram):
1. Stressors (Cigarette smoke, Particulate matter, Emission from biomass fuel and combusiton, Nitrogen oxides, Pollen grains, Ozone, Industrial smoke, Sulphur oxides, Carbon monoxide, Pesticides) leads to MIE1: ROS production upregulation
2. Stressors (Cigarette smoke, Particulate matter, Emission from biomass fuel and combusiton, Nitrogen oxides, Pollen grains, Ozone, Industrial smoke, Sulphur oxides, Carbon monoxide, Pesticides) leads to KE1: Increased oxidative stress
3. MIE1: ROS production upregulation -- MIE1: ROS production upregulation
4. MIE1: ROS production upregulation leads to KE1: Increased oxidative stress
5. KE1: Increased oxidative stress leads to KE2: Inflammation and pro-fibrotic state
6. KE1: Increased oxidative stress -- [ROS damage pathway]
7. KE1: Increased oxidative stress leads to KE4: Mitrochondrial dysfucntion
8. KE1: Increased oxidative stress leads to KE3: Cell death and cycle arrest
9. KE1: Increased oxidative stress leads to KE6: ER stress
10. KE1: Increased oxidative stress leads to KE5: Collagen production and reduced ECM
11. KE2: Inflammation and pro-fibrotic state leads to MIE1: ROS production upregulation
12. KE2: Inflammation and pro-fibrotic state leads to AO4: Asthma
13. KE2: Inflammation and pro-fibrotic state -- [Release of pro-inflammatory cytokines]
14. KE2: Inflammation and pro-fibrotic state leads to AO2: COPD
15. KE2: Inflammation and pro-fibrotic state leads to KE3: Cell death and cycle arrest
16. KE2: Inflammation and pro-fibrotic state leads to KE5: Collagen production and reduced ECM
17. KE3: Cell death and cycle arrest leads to AO2: COPD
18. KE3: Cell death and cycle arrest leads to KE5: Collagen production and reduced ECM
19. KE5: Collagen production and reduced ECM leads to AO3: Acute respiratory distress syndrome
20. KE5: Collagen production and reduced ECM is converted to AO1: Idophatic pulmonary fibrosis
21. KE5: Collagen production and reduced ECM -- [Profibrotic pathway]
22. [ROS damage pathway] -- KE1: Increased oxidative stress
23. KE4: Mitrochondrial dysfucntion leads to KE2: Inflammation and pro-fibrotic state
24. KE4: Mitrochondrial dysfucntion leads to KE1: Increased oxidative stress
25. KE4: Mitrochondrial dysfucntion leads to AO3: Acute respiratory distress syndrome
26. KE6: ER stress leads to AO3: Acute respiratory distress syndrome
27. [Chemokine signalling pathway] -- KE2: Inflammation and pro-fibrotic state
28. [Apoptosis] -- KE3: Cell death and cycle arrest
29. [Senescence] -- KE3: Cell death and cycle arrest

Linked pathways: Apoptosis; Release of pro-inflammatory cytokines; Profibrotic pathway; Senescence; ROS damage pathway; Chemokine signalling pathway
References:
- Sajal Chakraborti et al. (2019) Oxidative Stress Mechanisms in the Pathogenesis of Environmental Lung Diseases Pubmed. PMID PMC7120104